Curated chemical-gene interactions, Comparative Toxicogenomics Database
Organism: Gallus gallus

The compound results in increased activity of protein:
- AHR (PMID 24950391)

The compound results in increased expression of mRNA:
- CYP1A1 (PMID 19884122)

Interactions in context:
- the compound results in increased activity of [AHR protein binds to ARNT protein] (PMID 11294989)

Compound: 2,3,7,8-tetrachlorodibenzofuran (MeSH C014211)
